hypothetical protein (PA3358)

Organism: Pseudomonas aeruginosa PAO1
Location: Cytoplasmic Membrane

Gene Ontology
Component: membrane